Caption: The hexosamine biosynthetic pathway showing the overall biosynthesis of UDP-GlcNAc. Flux from glycolysis, Kreb’s cycle, the pentose phosphate pathway, pyrimidine biosynthesis and amino acid metabolism feeds in to the production of the UDP donor sugar.
Paper: Chemical Approaches to Study O-GlcNAcylation. Partha S. Banerjee, et al. Chem Soc Rev. ;42(10):4345-4357. PMC3641162, F1
Pathway figure: The hexosamine biosynthetic pathway showing the overall biosynthesis of UDP-GlcNAc
